RHEA:83759: a 6-(alpha-D-glucosaminyl)-1-(1,2-diacyl-sn-glycero-3-phospho)-1D-myo-inositol + hexadecanoyl-CoA = a 2-hexadecanoyl-6-alpha-D-glucosaminy-1-(1,2-diacyl-sn-glycero-3-phospho)-1D-myo-inositol + CoA

Left side:
- a 6-(alpha-D-glucosaminyl)-1-(1,2-diacyl-sn-glycero-3-phospho)-1D-myo-inositol [6-(α-D-glucosaminyl)-1-phosphatidyl-1D-myo-inositol zwitterion]: CHEBI:57997; formula C17H28NO17PR2, charge 0; SMILES *C(=O)OC[C@H](COP(=O)([O-])O[C@@H]1[C@H](O)[C@H](O)[C@@H](O)[C@H](O)[C@H]1O[C@H]1O[C@H](CO)[C@@H](O)[C@H](O)[C@H]1[NH3+])OC(*)=O
- hexadecanoyl-CoA [palmitoyl-CoA(4−)]: CHEBI:57379; formula C37H62N7O17P3S, charge -4; SMILES CCCCCCCCCCCCCCCC(=O)SCCNC(=O)CCNC(=O)[C@H](O)C(C)(C)COP(=O)([O-])OP(=O)([O-])OC[C@H]1O[C@@H](n2cnc3c(N)ncnc32)[C@H](O)[C@@H]1OP(=O)([O-])[O-]
Right side:
- a 2-hexadecanoyl-6-alpha-D-glucosaminy-1-(1,2-diacyl-sn-glycero-3-phospho)-1D-myo-inositol [2-palmitoyl-6-α-D-glucosaminy-1-(1,2-diacyl-sn-glycero-3-phospho)-1D-myo-inositol zwitterion]: CHEBI:233165; formula C33H58NO18PR2, charge 0; SMILES *C(=O)OC[C@H](COP(=O)([O-])O[C@@H]1[C@H](OC(=O)CCCCCCCCCCCCCCC)[C@H](O)[C@@H](O)[C@H](O)[C@H]1O[C@H]1O[C@H](CO)[C@@H](O)[C@H](O)[C@H]1[NH3+])OC(*)=O
- CoA [coenzyme A(4−)]: CHEBI:57287; formula C21H32N7O16P3S, charge -4; SMILES CC(C)(COP(=O)([O-])OP(=O)([O-])OC[C@H]1O[C@@H](n2cnc3c(N)ncnc32)[C@H](O)[C@@H]1OP(=O)([O-])[O-])[C@@H](O)C(=O)NCCC(=O)NCCS
Reaction SMILES (left to right): *C(=O)OC[C@]([H])(COP(=O)([O-])O[C@@H]1[C@H](O)[C@H](O)[C@@H](O)[C@H](O)[C@H]1O[C@H]1O[C@H](CO)[C@@H](O)[C@H](O)[C@H]1[NH3+])OC(*)=O.CCCCCCCCCCCCCCCC(=O)SCCNC(=O)CCNC(=O)[C@H](O)C(C)(C)COP(=O)([O-])OP(=O)([O-])OC[C@H]1O[C@@H](N2C=NC3=C2N=CN=C3N)[C@H](O)[C@@H]1OP(=O)([O-])[O-]>>*C(=O)OC[C@]([H])(COP(=O)([O-])O[C@@H]1[C@H](OC(=O)CCCCCCCCCCCCCCC)[C@H](O)[C@@H](O)[C@H](O)[C@H]1O[C@H]1O[C@H](CO)[C@@H](O)[C@H](O)[C@H]1[NH3+])OC(*)=O.CC(C)(COP(=O)([O-])OP(=O)([O-])OC[C@H]1O[C@@H](N2C=NC3=C2N=CN=C3N)[C@H](O)[C@@H]1OP(=O)([O-])[O-])[C@@H](O)C(=O)NCCC(=O)NCCS
Status: approved, chemically balanced.
Gene Ontology function: GO:0032216 glucosaminyl-phosphatidylinositol O-acyltransferase activity
Specific form of: a 6-(alpha-D-glucosaminyl)-1-(1,2-diacyl-sn-glycero-3-phospho)-1D-myo-inositol + a fatty acyl-CoA = a 2-acyl-6-alpha-D-glucosaminyl-1-(1,2-diacyl-sn-glycero-3-phospho)-1D-myo-inositol + CoA (RHEA:60496)

Enzymes curated in Swiss-Prot (4 proteins, 4 organisms):
- Rattus norvegicus (Rat): Pigw, Glucosaminyl-phosphatidylinositol-acyltransferase PIGW (Q7TSN4; physiological direction left-to-right; experimental; PMID:14517336)
- Bos taurus (Bovine): PIGW, Glucosaminyl-phosphatidylinositol-acyltransferase PIGW (Q1LZA4; physiological direction left-to-right; by similarity)
- Homo sapiens (Human): PIGW, Glucosaminyl-phosphatidylinositol-acyltransferase PIGW (Q7Z7B1; physiological direction left-to-right; by similarity)
- Mus musculus (Mouse): Pigw, Glucosaminyl-phosphatidylinositol-acyltransferase PIGW (Q8C398; physiological direction left-to-right; by similarity)

Literature: PMID:14517336, PMID:8900192
